Pathway: Glycan metabolism
Organism: Mus musculus (Mouse)

Class: Glycan metabolism

Member: Carbohydrate sulfotransferase 1, gene Chst1, UniProt Q9EQC0, EC 2.8.2.21
  3'-phosphoadenylyl sulfate + keratan = adenosine 3',5'-bisphosphate + keratan 6'-sulfate. PMID:24152993
  Location: Golgi apparatus membrane; Single-pass type II membrane protein
  Evidence for the pathway: experimental (PMID:24152993)
